Regulator: PPM1L
Type: protein
Organism: Homo sapiens
Identifier: Q5SGD2
Protein name: Protein phosphatase 1L

Targets:
1. PPM1L up-regulates the activity of CERT1 by dephosphorylation. PMID 18165232
2. PPM1L up-regulates the activity of ERN1 by dephosphorylation. PMID 24327956
3. PPM1L down-regulates MAP3K5 by dephosphorylation at Thr838. PMID 17456047
4. PPM1L down-regulates the activity of MAP3K7 by dephosphorylation. PMID 12556533